HCMV management of the PI3K/AKT/mTOR pathway
Roles of host and viral microRNAs in human cytomegalovirus biology. Kavitha Dhuruvasan, et al. Virus Res. ;157(2):180-192. PMC3383804, Fig. 5

HCMV management of the PI3K/AKT/mTOR pathway. The schematic illustrates some of the major inputs and regulatory control points along the PI3K/AKT/mTOR pathway, including points where HCMV is known to exert influence (indicated in blue) (; ). The two mTOR-containing complexes, mTORC1 and mTORC2 are indicated in red. As described in the text, levels of mTOR, Rictor, and Raptor may be regulated in part by miRNAs that are downregulated after HCMV infection (). Dashed lines and objects indicate the loss of inhibitory subunits, which is required as part of activation of mTORC1 and eIF4E.

Possible Homo sapiens genes, matched automatically to the figure's text: RHEB, TSC1, RICTOR, TSC2, EIF4E
